Reaction: beta-D-galacturonate = keto-D-tagaturonate
Mass and charge balanced.
Compounds:
- beta-D-galacturonate (MNXM1106181; chebi:85312), C6H9O7, charge -1, SMILES O=C([O-])[C@H]1O[C@@H](O)[C@H](O)[C@@H](O)[C@H]1O
- keto-D-tagaturonate (MNXM728348; chebi:17886), C6H9O7, charge -1, SMILES O=C([O-])[C@@H](O)[C@H](O)[C@H](O)C(=O)CO

The same reaction in each source database:
- ModelSEED: D-Galacturonate = D-Tagaturonate
- ModelSEED: galacturonate = D-Tagaturonate

Names: D-Galacturonate aldose-ketose-isomerase; D-Galacturonate ketol-isomerase; D-galacturonate isomerase; R01983; glucuronate isomerase (D-galacturonate); glucuronate isomerase
EC numbers: 5.3.1.12 (glucuronate isomerase)
Source identifiers: ModelSEED rxn01457, ModelSEED rxn15293
MetaNetX MNXR145149
